Peroxisomal biogenesis pathway
Peroxisomes as Cellular Adaptors to Metabolic and Environmental Stress. Anyuan He, et al. Trends Cell Biol. ;31(8):656-670. PMC8566112, F4

De novo formation of peroxisomes requires fusion of a pre-peroxisomal vesicle derived from the ER with a vesicle derived from the mitochondria, followed by import of peroxisomal matrix and membrane proteins. Abbreviations: PMP, peroxisomal membrane protein; PTS1, peroxisomal targeting sequence 1-containing matrix protein; PTS2, peroxisomal targeting sequence 2-containing matrix protein; Ub, ubiquitination.

Automatic matches of the figure's words to Homo sapiens gene names (unchecked): PEX16, PEX3, PEX19, PEX13, PEX14, PEX5, PEX6, PEX12, PEX10
Automatic matches of the figure's words to Mus musculus gene names (unchecked): Pex16, Pex3, Pex19, Pex13, Pex14, Pex5, Pex6, Pex12, Pex10
